Glycine degradation

Source: MetaCrop pathway diagram (crop plants)
Compartment: mitochondrion

Processes:
1. dihydrolipoylprotein + NH3 + 5,10-methylene- tetrahydrofolate <=> tetrahydrofolate + S-aminomethyl- dihydrolipoylprotein
   catalysed by: aminomethyltransferase (EC 2.1.2.10)
2. S-aminomethyl- dihydrolipoylprotein + CO2 <=> L-glycine + lipoylprotein
   catalysed by: glycine dehydrogenase (aminomethyl-transferring) (EC 1.4.4.2)
3. NADH + H+ + lipoylprotein <=> dihydrolipoylprotein + NAD+
   catalysed by: dihydrolipoyl dehydrogenase (EC 1.8.1.4)
